Mttp, microsomal triglyceride transfer protein (Rattus norvegicus)

Lipid-related gene in the LIPID MAPS Proteome Database (LMP013332). Gene ID 310900. UniProt D4A1W8.

Synonyms: MTP;
Alternate names: microsomal triglyceride transfer protein large subunit;
Map Location: 2q44
KEGG pathways: Fat digestion and absorption
Reactome pathways: Chylomicron-mediated lipid transport; Lipid digestion, mobilization, and transport; Lipoprotein metabolism; Metabolism; Metabolism of lipids and lipoproteins
GO function: apolipoprotein binding (IPI); lipid transporter activity (IDA); protein heterodimerization activity (IPI)
GO process: cholesterol homeostasis (IEP); lipid transport (IDA); lipoprotein metabolic process (IDA); lipoprotein transport (IEA); protein lipidation (IEA); response to calcium ion (IEP); triglyceride metabolic process (IEA)
GO component: basolateral plasma membrane (IDA); brush border membrane (IDA); Golgi apparatus (IDA); membrane-bounded vesicle (IDA); microvillus membrane (IDA); rough endoplasmic reticulum (IDA)
Domains: Lipid transport protein, N-terminal; Lipid transport protein, beta-sheet shell; Vitellinogen, beta-sheet N-terminal; Vitellinogen, superhelical